Expression and translocation of olfactory receptors

Organism: Homo sapiens
Source: Reactome R-HSA-9752946; GO: regulation of gene expression (GO:0010468)

Part of: Olfactory Signaling Pathway

Olfactory receptors (ORs) are 7-pass transmembrane G protein-coupled receptors (GPCRs) located on dendritic cilia of olfactory sensory neurons (OSNs) of the olfactory epithelium (reviewed in Persuy et al. 2015). ORs are also located on cells of some other tissues (reviewed in Oh 2015). ORs bind ligands, called odorants, and activate downstream signaling through a heterotrimeric G-protein leading to opening of olfactory cyclic nucleotide-gated channels (CNG channels) and depolarization of the OSN. The human genome contains about 857 OR genes of which about 394 appear to be capable of encoding a functional OR. The remaining putative OR genes appear to be pseudogenes functionally inactivated by mutations.
Each OR binds a particular odorant or family of odorants. In order to provide odor discrimination, each OSN expresses only one OR gene and connects to specific olfactory bulb glomeruli according to the specific OR expressed (reviewed in Monahan and Lomvardas 2015, McClintock et al. 2020, Sakano et al. 2020). The choice of which OR gene to express is made by an epigenetic mechanism (reviewed in Bashkirova and Lomvardas 2019). Initially during OSN development, OR genes are heterochromatic. A few OR genes become weakly expressed and one then becomes dominant while all other OR genes remain silenced by heterochromatin. During activation of an OR gene, LHX2, LDB1, and EBF1 bind several (~60) intergenic enhancers located between OR genes on 18 chromosomes. The LHX2:LDB1:EBF1:enhancer complexes assemble into an interchromosomal super-enhancer that associates with the expressed OR gene and drives transcription.
Accumulation of OR protein in the endoplasmic reticulum membrane activates the unfolded protein response (UPR) that activates translation of ADCY3, which downregulates the histone methyltransferase KDM1A (LSD1) thereby preventing activation of any other OR genes (Lyons et al. 2013, Dalton et al. 2013).
Most OR proteins are inefficiently translocated from the endoplasmic reticulum membrane to the plasma membrane when they are expressed in heterologous cells. OSNs contain specific proteins that act as chaperones to increase subcellular translocation of at least some ORs (reviewed in Mainland and Matsunami 2012). The short isoform of RTP1 (RTP1S) and RTP2 bind the OR in the endoplasmic reticulum, are translocated with the OR to the plasma membrane, and remain at the plasma membrane. REEP1 more weakly increases translocation of ORs by an uncharacterized mechanism.
Evidence (PubMed): 25623335, 24120133, 31491591, 29618184, 32112394, 33075817, 22434109, 23870122, 26359778

Steps in order:

Step 1. LHX2, LDB1, and EBF1 bind Olfactory Receptor gene and intergenic olfactory enhancers
Transcription factors LHX2 and EBF1 and scaffold protein LDB1 bind enhancers located between olfactory receptor (OR) genes (inferred from mouse homologs). OR genes are initially heterochromatic during development of the olfactory sensory neuron (OSN) lineage (McClintock et al. 2020). A few OR genes become weakly active and then one of these genes becomes highly active while all other OR genes are repressed by heterochromatin. In this way each OSN expresses only one OR gene. The single expressed OR gene is activated by a suprachromosomal cluster of intergenic olfactory enhancers located on the same chromosome and on other chromosomes (inferred from mouse homologs). Three dimension analysis of chromatin indicates 8-12 intergenic enhancers are sufficient to activate an OR gene (inferred from mouse homologs). Each intergenic olfactory enhancer is bound by the transcription factors LHX2 and EBF1 and by the scaffold protein LDB1, which may mediate enhancer-enhancer interactions (inferred from mouse homologs). As the expressed OR protein accumulates in the endoplasmic reticulum membrane, it activates the unfolded protein response, which increases translation of ADCY3 that then downregulates KDM1A (LSD) histone methyltransferase. The downregulation of KDM1A prevents any other OR genes from becoming active.
20 LHX2 + 20 EBF1 + 10 LDB1 homodimer + Olfactory Receptor Gene + 10 Intergenic Olfactory Enhancer => EBF1:LDB1:LHX2:Intergenic olfactory enhancer:Olfactory Receptor gene
Location: nucleoplasm
Where:
  LDB1 homodimer = complex of 2 LDB1
  Olfactory Receptor Gene = any of OR10A2 gene, OR10A3 gene, OR10A4 gene, OR10A5 gene, OR10A6 gene, OR10A7 gene, OR10AC1 gene, OR10AD1 gene, OR10AG1 gene, OR10C1 gene, OR10D3 gene, OR10G2 gene, OR10G3 gene, OR10G4 gene, OR10G6 gene, OR10G7 gene, OR10G8 gene, OR10G9 gene, OR10H1 gene, OR10H2 gene, OR10H3 gene, OR10H4 gene, OR10H5 gene, OR10J1 gene, OR10J3 gene, OR10J4 gene, OR10J5 gene, OR10K1 gene, OR10K2 gene, OR10P1 gene, OR10Q1 gene, OR10R2 gene, OR10S1 gene, OR10T2 gene, OR10V1 gene, OR10W1 gene, OR10X1 gene, OR10Z1 gene, OR11A1 gene, OR11G2 gene, OR11H1 gene, OR11H2 gene, OR11H4 gene, OR11H6 gene, OR11H7 gene, OR11L1 gene, OR12D2 gene, OR12D3 gene, OR13A1 gene, OR13C2 gene, OR13C3 gene, OR13C4 gene, OR13C5 gene, OR13C8 gene, OR13C9 gene, OR13D1 gene, OR13F1 gene, OR13G1 gene, OR13H1 gene, OR13J1 gene, OR14A16 gene, OR14A2 gene, OR14C36 gene, OR14I1 gene, OR14J1 gene, OR14K1 gene, OR1A1 gene, OR1A2 gene, OR1B1 gene, OR1C1 gene, OR1D2 gene, OR1D4 gene, OR1D5 gene, OR1E1 gene, OR1E2 gene, OR1E3 gene, OR1F1 gene, OR1F12 gene (OR1F12P), OR1G1 gene, OR1I1 gene, OR1J1 gene, OR1J2 gene, OR1J4 gene, OR1K1 gene, OR1L1 gene, OR1L3 gene, OR1L4 gene, OR1L6 gene, OR1L8 gene, OR1M1 gene, OR1N1 gene, OR1N2 gene, OR1P1 gene, OR1Q1 gene, OR1S1 gene, OR1S2 gene, OR2A1 gene, OR2A42 gene, OR2A12 gene, OR2A14 gene, OR2A2 gene, OR2A25 gene, OR2A4 gene, OR2A5 gene, OR2A7 gene, OR2AE1 gene, OR2AG1 gene, OR2AG2 gene, OR2AJ1 gene, OR2AK2 gene, OR2AP1 gene, OR2AT4 gene, OR2B11 gene, OR2B2 gene, OR2B3 gene, OR2B6 gene, OR2C1 gene, OR2C3 gene (GCSAML-AS1), OR2D2 gene, OR2D3 gene, OR2F1 gene, OR2F2 gene, OR2G2 gene, OR2G3 gene, OR2G6 gene, OR2H1 gene, OR2H2 gene, OR2J1 gene, OR2J2 gene, OR2J3 gene, OR2L13 gene, OR2L2 gene, OR2L3 gene, OR2L5 gene, OR2L8 gene, OR2M2 gene, OR2M3 gene, OR2M4 gene, OR2M5 gene, OR2M7 gene, OR2S2 gene, OR2T1 gene, OR2T10 gene, OR2T11 gene, OR2T12 gene, OR2T2 gene, OR2T27 gene, OR2T29 gene, OR2T3 gene, OR2T33 gene, OR2T34 gene, OR2T35 gene, OR2T4 gene, OR2T5 gene, OR2T6 gene, OR2T7 gene, OR2T8 gene, OR2V1 gene, OR2V2 gene, OR2W1 gene, OR2W3 gene, OR2Y1 gene, OR2Z1 gene, OR3A1 gene, OR3A2 gene, OR3A3 gene, OR4A15 gene, OR4A16 gene, OR4A47 gene, OR4A5 gene, OR4A8 gene, OR4B1 gene, OR4C11 gene, OR4C12 gene, OR4C13 gene, OR4C15 gene, OR4C16 gene, OR4C3 gene, OR4C45 gene, OR4C46 gene, OR4C5 gene, OR4C6 gene, OR4D1 gene, OR4D10 gene, OR4D11 gene, OR4D2 gene, OR4D5 gene, OR4D6 gene, OR4D9 gene, OR4E1 gene, OR4F15 gene, OR4F17 gene, OR4F21 gene, OR4F3 gene (OR4F29), OR4F3 gene (OR4F16), OR4F3 gene, OR4F4 gene, OR4F5 gene, OR4F6 gene, OR4K1 gene, OR4K13 gene, OR4K14 gene, OR4K15 gene, OR4K17 gene, OR4K2 gene, OR4K3 gene, OR4K5 gene, OR4L1 gene, OR4M1 gene, OR4M2 gene, OR4N2 gene, OR4N4 gene, OR4N5 gene, OR4P4 gene, OR4Q2 gene, OR4Q3 gene, OR4S1 gene, OR4S2 gene, OR4X1 gene, OR4X2 gene, OR51A2 gene, OR51A4 gene, OR51A7 gene, OR51B2 gene, OR51B4 gene, OR51B5 gene, OR51B6 gene, OR51D1 gene, OR51E1 gene, OR51E2 gene, OR51F1 gene, OR51F2 gene, OR51G1 gene, OR51G2 gene, OR51H1 gene, OR51I1 gene, OR51I2 gene, OR51J1 gene, OR51L1 gene, OR51M1 gene, OR51Q1 gene, OR51S1 gene, OR51T1 gene, OR51V1 gene, OR52A1 gene, OR52A5 gene, OR52B2 gene, OR52B6 gene, OR52D1 gene, OR52E1 gene, OR52E2 gene, OR52E4 gene, OR52E5 gene, OR52E6 gene, OR52E8 gene, OR52H1 gene, OR52I1 gene, OR52I2 gene, OR52J3 gene, OR52K1 gene, OR52L1 gene, OR52M1 gene, OR52N1 gene, OR52N2 gene, OR52N4 gene, OR52N5 gene, OR52R1 gene, OR52W1 gene, OR52Z1 gene, OR56A1 gene, OR56A3 gene, OR56A4 gene, OR56A5 gene, OR56B1 gene, OR56B4 gene, OR5A1 gene, OR5A2 gene, OR5AC1 gene, OR5AC2 gene, OR5AK2 gene, OR5AL1 gene, OR5AN1 gene, OR5AP2 gene, OR5AR1 gene, OR5AS1 gene, OR5AU1 gene, OR5B12 gene, OR5B17 gene, OR5B2 gene, OR5B21 gene, OR5B3 gene, OR5C1 gene, OR5D13 gene, OR5D14 gene, OR5D16 gene, OR5D18 gene, OR5F1 gene, OR5G3 gene, OR5H1 gene, OR5H14 gene, OR5H15 gene, OR5H2 gene, OR5H6 gene, OR5I1 gene, OR5J2 gene, OR5K1 gene, OR5K2 gene, OR5K3 gene, OR5K4 gene, OR5L1 gene, OR5L2 gene, OR5M1 gene, OR5M10 gene, OR5M11 gene, OR5M3 gene, OR5M8 gene, OR5M9 gene, OR5P2 gene, OR5P3 gene, OR5R1 gene (OR8U3), OR5T1 gene, OR5T2 gene, OR5T3 gene, OR5V1 gene, OR5W2 gene, OR6A2 gene, OR6B1 gene, OR6B2 gene, OR6B3 gene, OR6C1 gene, OR6C2 gene, OR6C3 gene, OR6C4 gene, OR6C6 gene, OR6C65 gene, OR6C68 gene, OR6C70 gene, OR6C74 gene, OR6C75 gene, OR6C76 gene, OR6F1 gene, OR6J1 gene, OR6K2 gene, OR6K3 gene, OR6K6 gene, OR6M1 gene, OR6N1 gene, OR6N2 gene, OR6P1 gene, OR6Q1 gene, OR6S1 gene, OR6T1 gene, OR6V1 gene, OR6X1 gene, OR6Y1 gene, OR7A10 gene, OR7A17 gene, OR7A5 gene, OR7C1 gene, OR7C2 gene, OR7D2 gene, OR7D4 gene, OR7E24 gene, OR7G1 gene, OR7G2 gene, OR7G3 gene, OR8A1 gene, OR8B12 gene, OR8B2 gene, OR8B3 gene, OR8B4 gene, OR8B8 gene, OR8D1 gene, OR8D2 gene, OR8D4 gene, OR8G1 gene, OR8G5 gene, OR8H1 gene, OR8H2 gene, OR8H3 gene, OR8I2 gene, OR8J1 gene, OR8J2 gene, OR8J3 gene, OR8K1 gene, OR8K3 gene, OR8K5 gene, OR8S1 gene, OR8U1 gene, OR8U8 gene, OR8U9 gene, OR9A2 gene, OR9A4 gene, OR9G1 gene, OR9G4 gene, OR9G9 gene, OR9I1 gene, OR9K2 gene, OR9Q1 gene, OR9Q2 gene
  EBF1:LDB1:LHX2:Intergenic olfactory enhancer:Olfactory Receptor gene = complex of 20 LHX2, 20 EBF1, 10 LDB1 homodimer, Olfactory Receptor Gene, 10 Intergenic Olfactory Enhancer
Evidence (PubMed): 33075817
Leads to: step 2

Step 2. Expression of Olfactory Receptor
An olfactory receptor (OR) gene is transcribed to yield mRNA and the mRNA is translated to yield OR protein initially located in the endoplasmic reticulum membrane and then translocated through the Golgi to the plasma membrane (Durante et al. 2020, Olender et al. 2016, and inferred from mouse homologs). Humans contain 857 possible OR genes, however the number of human OR genes that are expressed and functional is the subject of current research. Durante et al. (2020) found 143 ORs expressed in olfactory neurons by single cell sequencing. Olender et al. (2016) found 346 intact human OR genes were expressed in at least 1 of 14 individuals. (About 61% of 466 OR pseudogenes also showed some expression.) Verbeurgt et al. (2014) found 273 OR genes were expressed above 5 copies per ng RNA in at least 1 of 26 individuals. Each mature olfactory sensory neuron expresses only one olfactory receptor (OR) (inferred from mouse homologs). LHX2, LDB1, and EBF1 bind intergenic olfactory enhancers and activate transcription (inferred from mouse homologs). Deletion of LHX2 causes loss of OR expression (inferred from mouse homologs). Heterochromatic silencing governed by EHMT2 (KMT1C, G9a) and EHMT1 (KMT1D, GLP) is required for singular receptor expression and produces a diversity of OR gene expression (inferred from mouse homologs). Olfactory enhancers interact interchromosomally to activate transcription of an OR gene (inferred from mouse homologs).
Olfactory Receptor Gene [nucleoplasm] => Olfactory Receptor [endoplasmic reticulum membrane]
Activated by: EBF1:LDB1:LHX2:Intergenic olfactory enhancer:Olfactory Receptor gene [nucleoplasm]
Where:
  Olfactory Receptor = any of OR10A2, OR10A3, OR10A4, OR10A5, OR10A6, OR10A7, OR10AC1, OR10AD1, OR10AG1, OR10C1, OR10D3, OR10G2, OR10G3, OR10G4, OR10G6, OR10G7, OR10G8, OR10G9, OR10H1, OR10H2, OR10H3, OR10H4, OR10H5, OR10J1, OR10J3, OR10J4, OR10J5, OR10K1, OR10K2, OR10P1, OR10Q1, OR10R2, OR10S1, OR10T2, OR10V1, OR10W1, OR10X1, OR10Z1, OR11A1, OR11G2, OR11H1, OR11H2, OR11H4, OR11H6, OR11H7, OR11L1, OR12D2, OR12D3, OR13A1, OR13C2, OR13C3, OR13C4, OR13C5, OR13C8, OR13C9, OR13D1, OR13F1, OR13G1, OR13H1, OR13J1, OR14A16, OR14A2, OR14C36, OR14I1, OR14J1, OR14K1, OR1A1, OR1A2, OR1B1, OR1C1, OR1D2, OR1D4, OR1D5, OR1E1, OR1E2, OR1E3, OR1F1, OR1F12 (OR1F12P), OR1G1, OR1I1, OR1J1, OR1J2, OR1J4, OR1K1, OR1L1, OR1L3, OR1L4, OR1L6, OR1L8, OR1M1, OR1N1, OR1N2, OR1P1, OR1Q1, OR1S1, OR1S2, OR2A1, OR2A12, OR2A14, OR2A2, OR2A25, OR2A4, OR2A5, OR2A7, OR2AE1, OR2AG1, OR2AG2, OR2AJ1, OR2AK2, OR2AP1, OR2AT4, OR2B11, OR2B2, OR2B3, OR2B6, OR2C1, OR2C3, OR2D2, OR2D3, OR2F1, OR2F2, OR2G2, OR2G3, OR2G6, OR2H1, OR2H2, OR2I1P, OR2J1, OR2J2, OR2J3, OR2K2, OR2L13, OR2L2, OR2L3, OR2L5, OR2L8, OR2M2, OR2M3, OR2M4, OR2M5, OR2M7, OR2S2, OR2T1, OR2T10, OR2T11, OR2T12, OR2T2, OR2T27, OR2T29, OR2T3, OR2T33, OR2T34, OR2T35, OR2T4, OR2T5, OR2T6, OR2T7, OR2T8, OR2V1, OR2V2, OR2W1, OR2W3, OR2W5, OR2Y1, OR2Z1, OR3A1, OR3A2, OR3A3, OR4A15, OR4A16, OR4A47, OR4A4P, OR4A5, OR4A8, OR4B1, OR4C11, OR4C12, OR4C13, OR4C15, OR4C16, OR4C3, OR4C45, OR4C46, OR4C5, OR4C6, OR4D1, OR4D10, OR4D11, OR4D2, OR4D5, OR4D6, OR4D9, OR4E1, OR4E2, OR4F15, OR4F17, OR4F21, OR4F3, OR4F4, OR4F5, OR4F6, OR4K1, OR4K13, OR4K14, OR4K15, OR4K17, OR4K2, OR4K3, OR4K5, OR4L1, OR4M1, OR4M2, OR4N2, OR4N4, OR4N5, OR4P4, OR4Q2, OR4Q3, OR4S1, OR4S2, OR4X1, OR4X2, OR51A2, OR51A4, OR51A7, OR51B2, OR51B4, OR51B5, OR51B6, OR51D1, OR51E1, OR51E2, OR51F1, OR51F2, OR51G1, OR51G2, OR51H1, OR51I1, OR51I2, OR51J1, OR51L1, OR51M1, OR51Q1, OR51S1, OR51T1, OR51V1, OR52A1, OR52A4P, OR52A5, OR52B2, OR52B6, OR52D1, OR52E1, OR52E2, OR52E4, OR52E5, OR52E6, OR52E8, OR52H1, OR52I1, OR52I2, OR52J3, OR52K1, OR52K2, OR52L1, OR52L2P, OR52M1, OR52N1, OR52N2, OR52N4, OR52N5, OR52R1, OR52W1, OR52Z1, OR56A1, OR56A3, OR56A4, OR56A5, OR56B1, OR56B4, OR5A1, OR5A2, OR5AC1, OR5AC2, OR5AK2, OR5AL1, OR5AN1, OR5AP2, OR5AR1, OR5AS1, OR5AU1, OR5B12, OR5B17, OR5B2, OR5B21, OR5B3, OR5C1, OR5D13, OR5D14, OR5D16, OR5D18, OR5F1, OR5G3, OR5H1, OR5H14, OR5H15, OR5H2, OR5H6, OR5I1, OR5J2, OR5K1, OR5K2, OR5K3, OR5K4, OR5L1, OR5L2, OR5M1, OR5M10, OR5M11, OR5M3, OR5M8, OR5M9, OR5P2, OR5P3, OR5T1, OR5T2, OR5T3, OR5V1, OR5W2, OR6A2, OR6B1, OR6B2, OR6B3, OR6C1, OR6C2, OR6C3, OR6C4, OR6C6, OR6C65, OR6C68, OR6C70, OR6C74, OR6C75, OR6C76, OR6F1, OR6J1, OR6K2, OR6K3, OR6K6, OR6M1, OR6N1, OR6N2, OR6P1, OR6Q1, OR6S1, OR6T1, OR6V1, OR6X1, OR6Y1, OR7A10, OR7A17, OR7A2P, OR7A5, OR7C1, OR7C2, OR7D2, OR7D4, OR7E24, OR7G1, OR7G2, OR7G3, OR8A1, OR8B12, OR8B2, OR8B3, OR8B4, OR8B8, OR8D1, OR8D2, OR8D4, OR8G1, OR8G2 (OR8G2P), OR8G5, OR8H1, OR8H2, OR8H3, OR8I2, OR8J1, OR8J2, OR8J3, OR8K1, OR8K3, OR8K5, OR8S1, OR8U1, OR8U3, OR8U8, OR8U9, OR9A2, OR9A4, OR9G1, OR9G4, OR9G9, OR9I1, OR9K2, OR9Q1, OR9Q2
Evidence (PubMed): 24800820, 27515280, 32066986
Leads to: step 3

Step 3. RTP1S and RTP2 bind underrepresented Olfactory Receptors (uORs)
The chaperone-like proteins RTP1S (the short isoform of RTP1) and RTP2 bind olfactory receptor (OR) proteins in the endoplasmic reticulum membrane (inferred from mouse homologs). In the absence of RTPs, most ORs are inefficiently translocated to the plasma membrane and accumulate in the Golgi and endoplasmic reticulum (inferred from mouse homologs). Some ORs are , however, translocated efficiently. Efficiently translocated ORs are called overrepresented ORs; inefficiently translocated ORs are called underrepresented ORs (inferred from mouse homologs). RTP2 inhibits translocation of some ORs (inferred from mouse homologs). The mechanism by which RTP1S and RTP2 facilitate translocation of ORs to the plasma membrane is not yet known.
RTP2 + underrepresented Olfactory Receptor + RTP1S dimer => RTP1S:RTP2:uOR
Location: endoplasmic reticulum membrane
Where:
  underrepresented Olfactory Receptor = any of OR11A1, OR11H4, OR1F1, OR2A7, OR2B3, OR2C1, OR2L13, OR2M7, OR4E2, OR51M1, OR52E5, OR52I2, OR52R1, OR56A1, OR5AR1, OR5B21, OR5D18, OR5J2, OR5T1, OR6A2, OR6B1, OR6K6, OR7A10, OR7A5, OR7C2, OR7D4, OR8A1, OR8B12, OR8J1, OR8K1, OR9Q2
  RTP1S dimer = complex of 2 RTP1S
  RTP1S:RTP2:uOR = complex of RTP2, underrepresented Olfactory Receptor, RTP1S dimer
Leads to: step 4

Step 4. RTP1S:RTP2:underrepresented Olfactory Receptor translocates from the endoplasmic reticulum membrane to the plasma membrane
Some olfactory receptors (ORs), designated underrepresented ORs, are bound to RTP1S (the short isoform of RTP1) and RTP2 and translocate from the endoplasmic reticulum membrane through the Golgi to the plasma membrane (Ikegami et al. 2020, and inferred from mouse homologs). RTP1S and RTP2 increase the efficiency of the translocation by an uncharacterized mechanism (inferred from mouse homologs) though RTP2 decreases translocation of some ORs (inferred from mouse homologs). Some ORs, designated overrepresented ORs, are translocated efficiently without RTP1S or RTP2 (inferred from mouse homologs). REEP1 more weakly enhances translocation (inferred from mouse homologs).
RTP1S:RTP2:uOR [endoplasmic reticulum membrane] => RTP1S:RTP2:uOR [plasma membrane]
Activated by: REEP1 [endoplasmic reticulum membrane]
Evidence (PubMed): 31974307

Genes (417): EBF1, GCSAML-AS1, LDB1, LHX2, OR10A2, OR10A3, OR10A4, OR10A5, OR10A6, OR10A7, OR10AC1, OR10AD1, OR10AG1, OR10C1, OR10D3, OR10G2, OR10G3, OR10G4, OR10G6, OR10G7, OR10G8, OR10G9, OR10H1, OR10H2, OR10H3, OR10H4, OR10H5, OR10J1, OR10J3, OR10J4, OR10J5, OR10K1, OR10K2, OR10P1, OR10Q1, OR10R2, OR10S1, OR10T2, OR10V1, OR10W1, OR10X1, OR10Z1, OR11A1, OR11G2, OR11H1, OR11H2, OR11H4, OR11H6, OR11H7, OR11L1, OR12D2, OR12D3, OR13A1, OR13C2, OR13C3, OR13C4, OR13C5, OR13C8, OR13C9, OR13D1, OR13F1, OR13G1, OR13H1, OR13J1, OR14A16, OR14A2, OR14C36, OR14I1, OR14J1, OR14K1, OR1A1, OR1A2, OR1B1, OR1C1, OR1D2, OR1D4, OR1D5, OR1E1, OR1E2, OR1E3, OR1F1, OR1F12P, OR1G1, OR1I1, OR1J1, OR1J2, OR1J4, OR1K1, OR1L1, OR1L3, OR1L4, OR1L6, OR1L8, OR1M1, OR1N1, OR1N2, OR1P1, OR1Q1, OR1S1, OR1S2, OR2A1, OR2A12, OR2A14, OR2A2, OR2A25, OR2A4, OR2A42, OR2A5, OR2A7, OR2AE1, OR2AG1, OR2AG2, OR2AJ1, OR2AK2, OR2AP1, OR2AT4, OR2B11, OR2B2, OR2B3, OR2B6, OR2C1, OR2C3, OR2D2, OR2D3, OR2F1, OR2F2, OR2G2, OR2G3, OR2G6, OR2H1, OR2H2, OR2I1, OR2J1, OR2J2, OR2J3, OR2K2, OR2L13, OR2L2, OR2L3, OR2L5, OR2L8, OR2M2, OR2M3, OR2M4, OR2M5, OR2M7, OR2S2, OR2T1, OR2T10, OR2T11, OR2T12, OR2T2, OR2T27, OR2T29, OR2T3, OR2T33, OR2T34, OR2T35, OR2T4, OR2T5, OR2T6, OR2T7, OR2T8, OR2V1, OR2V2, OR2W1, OR2W3, OR2W5, OR2Y1, OR2Z1, OR3A1, OR3A2, OR3A3, OR4A15, OR4A16, OR4A47, OR4A4P, OR4A5, OR4A8, OR4B1, OR4C11, OR4C12, OR4C13, OR4C15, OR4C16, OR4C3, OR4C45, OR4C46, OR4C5, OR4C6, OR4D1, OR4D10, OR4D11, OR4D2, OR4D5, OR4D6, OR4D9, OR4E1, OR4E2, OR4F15, OR4F16, OR4F17, OR4F21, OR4F29, OR4F3, OR4F4, OR4F5, OR4F6, OR4K1, OR4K13, OR4K14, OR4K15, OR4K17, OR4K2, OR4K3, OR4K5, OR4L1, OR4M1, OR4M2, OR4N2, OR4N4, OR4N5, OR4P4, OR4Q2, OR4Q3, OR4S1, OR4S2, OR4X1, OR4X2, OR51A2, OR51A4, OR51A7, OR51B2, OR51B4, OR51B5, OR51B6, OR51D1, OR51E1, OR51E2, OR51F1, OR51F2, OR51G1, OR51G2, OR51H1, OR51I1, OR51I2, OR51J1, OR51L1, OR51M1, OR51Q1, OR51S1, OR51T1, OR51V1, OR52A1, OR52A4P, OR52A5, OR52B2, OR52B6, OR52D1, OR52E1, OR52E2, OR52E4, OR52E5, OR52E6, OR52E8, OR52H1, OR52I1, OR52I2, OR52J3, OR52K1, OR52K2, OR52L1, OR52L2P, OR52M1, OR52N1, OR52N2, OR52N4, OR52N5, OR52R1, OR52W1, OR52Z1, OR56A1, OR56A3, OR56A4, OR56A5, OR56B1, OR56B4, OR5A1, OR5A2, OR5AC1, OR5AC2, OR5AK2, OR5AL1, OR5AN1, OR5AP2, OR5AR1, OR5AS1, OR5AU1, OR5B12, OR5B17, OR5B2, OR5B21, OR5B3, OR5C1, OR5D13, OR5D14, OR5D16, OR5D18, OR5F1, OR5G3, OR5H1, OR5H14, OR5H15, OR5H2, OR5H6, OR5I1, OR5J2, OR5K1, OR5K2, OR5K3, OR5K4, OR5L1, OR5L2, OR5M1, OR5M10, OR5M11, OR5M3, OR5M8, OR5M9, OR5P2, OR5P3, OR5T1, OR5T2, OR5T3, OR5V1, OR5W2, OR6A2, OR6B1, OR6B2, OR6B3, OR6C1, OR6C2, OR6C3, OR6C4, OR6C6, OR6C65, OR6C68, OR6C70, OR6C74, OR6C75, OR6C76, OR6F1, OR6J1, OR6K2, OR6K3, OR6K6, OR6M1, OR6N1, OR6N2, OR6P1, OR6Q1, OR6S1, OR6T1, OR6V1, OR6X1, OR6Y1, OR7A10, OR7A17, OR7A2P, OR7A5, OR7C1, OR7C2, OR7D2, OR7D4, OR7E24, OR7G1, OR7G2, OR7G3, OR8A1, OR8B12, OR8B2, OR8B3, OR8B4, OR8B8, OR8D1, OR8D2, OR8D4, OR8G1, OR8G2P, OR8G5, OR8H1, OR8H2, OR8H3, OR8I2, OR8J1, OR8J2, OR8J3, OR8K1, OR8K3, OR8K5, OR8S1, OR8U1, OR8U3, OR8U8, OR8U9, OR9A2, OR9A4, OR9G1, OR9G4, OR9G9, OR9I1, OR9K2, OR9Q1, OR9Q2, REEP1, RTP1, RTP2